Protein STE12 (STE12, UniProt P13574)

Organism: Saccharomyces cerevisiae S288C

Function:
Binds to the DNA sequence mediating pheromone induction (called the pheromone response element = PRE) which is found in the upstream control region of several a-, alpha- and haploid-specific genes. Involved in mating of haploids and in pseudohyphae formation in diploids. - Yeast Genome

Regulation:
Phosphorylated down-regulator of invasive growth 1 inhibits (-) Protein STE12
Phosphoprylated down-regulator of invasive growth 2 inhibits (-) Protein STE12
Protein STE12 activates (+) Pheromone receptor transcription factor